ERG26, sterol-4-alpha-carboxylate 3-dehydrogenase (decarboxylating) (Saccharomyces cerevisiae S288c)

Lipid-related gene in the LIPID MAPS Proteome Database (LMP007398). Gene ID 852883. UniProt P53199.

Synonyms: -
EC Number: 1.1.1.170
Catalytic Activity: A 3-beta-hydroxysteroid-4-alpha-carboxylate + NAD(P)(+) = a 3-oxosteroid + CO(2) + NAD(P)H.
Pathway: Steroid biosynthesis; zymosterol biosynthesis; zymosterol from lanosterol: step 4/6.
Similarity: Belongs to the 3-beta-HSD family. {ECO:0000305}.
Subcellular Location: Endoplasmic reticulum membrane {ECO:0000269 PubMed:12119386, ECO:0000269 PubMed:15716577}; Peripheral membrane protein {ECO:0000269 PubMed:12119386, ECO:0000269 PubMed:15716577}.
Subunit: Heterotetramer of ERG25, ERG26, ERG27 and ERG28. ERG28 acts as a scaffold to tether ERG27 and other 4,4-demethylation- related enzymes, forming a demethylation enzyme complex, in the endoplasmic reticulum. {ECO:0000269 PubMed:12119386}.
KEGG pathways: Steroid biosynthesis
BioCyc pathways: superpathway of ergosterol biosynthesis
Reactome pathways: Cholesterol biosynthesis
GO function: 3-beta-hydroxy-delta5-steroid dehydrogenase activity (IEA); C-3 sterol dehydrogenase (C-4 sterol decarboxylase) activity (IDA); sterol-4-alpha-carboxylate 3-dehydrogenase (decarboxylating) activity (IEA)
GO process: ergosterol biosynthetic process (IDA)
GO component: endoplasmic reticulum (IDA); endoplasmic reticulum membrane (IDA)
Domains: 3-beta hydroxysteroid dehydrogenase/isomerase; NAD(P)-binding domain